L-valine biosynthesis

Organism: Escherichia coli K-12 MG1655
Source: EcoCyc 27.1

Identifier: VALSYN-PWY
Pathway class: Valine Biosynthesis
Part of: superpathway of branched chain amino acid biosynthesis
Linked pathways: 3-methyl-2-oxobutanoate -> L-leucine biosynthesis -> phosphopantothenate biosynthesis I
Evidence: experimental
References: PMID 2675968, 16326011, 2653423, 8325851, 378964

Summary:
The pathway of valine biosynthesis is a four-step pathway that shares all of its steps with the parallel pathway of isoleucine biosynthesis. These entwined pathways are part of the superpathway of branched chain amino acid biosynthesis, that generates not only isoleucine and valine, but also leucine.

As a consequence of having several of its component enzymes involved in the synthesis of three different amino acids, the pathway of isoleucine biosynthesis is subject to regulation by all three amino acids. The first step in the pathway is primarily inhibited by valine, along with inhibition by isoleucine and leucine. The potential disruption this might cause to the parallel isoleucine biosynthesis pathway step using the same enzymes is resolved by upregulation of an earlier step that is unique to isoleucine biosynthesis, as explained in the L-isoleucine biosynthesis I (from threonine) summary. In this way, valine biosynthesis can be regulated independently of isoleucine biosynthesis, despite all four valine biosynthesis enzymes also participating in isoleucine biosynthesis.

Reaction steps:
1. H+ + 2 pyruvate => (S)-2-acetolactate + CO2 (EC 2.2.1.6; ACETOLACTSYN-RXN)
   enzyme: acetolactate synthase, encoded by ilvH (b0078) + ilvI (b0077); cofactors: thiamine diphosphate, FAD, Mg2+; inhibited by L-isoleucine, L-valine, sulfometuron methyl, L-leucine; Km pyruvate 6000 µM; evidence: experimental, PMID 2675968
   enzyme: acetolactate synthase, encoded by ilvN (b3670) + ilvB (b3671); cofactors: FAD, thiamine diphosphate, Mg2+; inhibited by 2-oxobutanoate, L-valine, L-leucine, L-lysine; Km pyruvate 4800 µM; evidence: experimental, PMID 16326011. Note: The Ki for L-valine is 78 µM [PMID 16326011].
   enzyme: acetolactate synthase, encoded by ilvM (b3769) + ilvG (G8221); cofactors: FAD, thiamine diphosphate; inhibited by glyoxylate, sulfometuron methyl; evidence: experimental, PMID 9581571
2. (S)-2-acetolactate + NADPH + H+ => (2R)-2,3-dihydroxy-3-methylbutanoate + NADP+ (EC 1.1.1.86; ACETOLACTREDUCTOISOM-RXN)
   enzyme: (2R)-2,3-dihydroxy-3-methylbutanoate:NADP+ oxidoreductase (isomerizing), encoded by ilvC (b3774); cofactors: Mg2+; inhibited by 2,3-dihydroxy-3-methylbutanoate (noncompetitive), N-hydroxy-N-isopropyloxamate (irreversible), NADP+ (competitive), 2-methylphosphinoyl-2-hydroxyacetate (competitive), 2,3-dihydroxy-3-methylbutanoate, NADP+; Km NADPH 41 µM, pyruvate 1540 µM, (S)-2-acetolactate 250 µM, NADP+ 4.2 µM, NADPH 7.3 µM, (S)-2-acetolactate 14 µM, NADPH 2 µM, NADPH 8.4 µM, NADP+ 65 µM, (S)-2-acetolactate 36 µM; kcat NADPH 3.6 /s, pyruvate 0.021 /s, (S)-2-acetolactate 2.231 /s, NADPH 0.12 /s, NADP+ 0.0516667 /s, (S)-2-acetolactate 1.8 /s, (2R)-2,3-dihydroxy-3-methylbutanoate 0.0042 /s; evidence: experimental, PMID 2653423, 2189496, 9015391, 10024470, 15654896, 23776225, 27136273, 3049163. Note: This is a reversible reaction [PMID 9015391]. The Keq was measured to be 88 (i.e. heavily favoring the forward direction, i.e. production of DMB and NADP+) [PMID 2653423].  NADPH easily inhibits the reverse reaction, being a competitive inhibitor with respect to NADP+ with a Ki of 1.2 µM [PMID 9015391].  This reaction is subject to inhibition by high levels of its own products. Ki values include 1.42 mM and 0.25 mM for NADP+, as well as 0.62 mM and 0.25 mM for 2,3-dihydroxy-isovalerate [PMID 2653423].  2-methylphosphinoyl-2-hydroxyacetic acid is a competitive inhibitor with respect to acetolactate [PMID 3049163].
3. (2R)-2,3-dihydroxy-3-methylbutanoate => 3-methyl-2-oxobutanoate + H2O (EC 4.2.1.9; DIHYDROXYISOVALDEHYDRAT-RXN)
   enzyme: 2,3-dihydroxy-isovalerate dehydratase, encoded by ilvD (b3771); cofactors: [4Fe-4S] iron-sulfur cluster; inhibited by NaF, p-chloromercuribenzoate; evidence: experimental, PMID 8325851. Note: A Km of 1.5 has been determined for a racemic mixture of 2,3-dihydroxy-isovalerate isomers [PMID 8325851].
4. 3-methyl-2-oxobutanoate + L-glutamate <=> L-valine + 2-oxoglutarate (EC 2.6.1.42; BRANCHED-CHAINAMINOTRANSFERVAL-RXN)
   enzyme: valine transaminase, encoded by ilvE (b3770); cofactors: pyridoxal 5'-phosphate; Km 3-methyl-2-oxobutanoate 570 µM, 2-oxoglutarate 1280 µM, L-valine 3130 µM; evidence: experimental, PMID 378964

Genes (9): ilvH, ilvI, ilvN, ilvB, ilvM, ilvG, ilvC, ilvD, ilvE
